TNF-alpha/Nf-kappa B signaling complex (RPL6, RPL30, RPS13, CHUK, DDX3X, NFKB2, NFKBIB, REL, IKBKG, NFKB1, MAP3K8, RELB, GLG1, NFKBIA, RELA, TNIP2,  GTF2I)

Organism: Homo sapiens

Subunits
Inhibitor of nuclear factor kappa-B kinase subunit alpha (CHUK, UniProt O15111), EC 2.7.11.10. Acts as part of the IKK complex in the conventional pathway of NF-kappa-B activation and phosphorylates inhibitors of NF-kappa-B thus leading to the dissociation of the inhibitor/NF- kappa-B complex and ultimately the degradation of the inhibitor. As part of the non-canonical pathway of NF-kappa-B activation, the MAP3K14-activated CHUK/IKKA homodimer phosphorylates NFKB2/p100 associated with RelB, inducing its proteolytic processing to NFKB2/p52 and the formation of NF-kappa-B RelB-p52 complexes. Also phosphorylates NCOA3. Phosphorylates 'Ser-10' of histone H3 at NF- kappa-B-regulated promoters during inflammatory responses triggered by cytokines
ATP-dependent RNA helicase DDX3X (DDX3X, UniProt O00571), EC 3.6.4.13. Multifunctional ATP-dependent RNA helicase. The ATPase activity can be stimulated by various ribo- and deoxynucleic acids indicative for a relaxed substrate specificity. In vitro can unwind partially double stranded DNA with a preference for 5'-single stranded DNA overhangs. Is involved in several steps of gene expression, such as transcription, mRNA maturation, mRNA export and translation. However, the exact mechanisms are not known and some functions may be specific for a subset of mRNAs. Involved in transcriptional regulation. Can enhance transcription from the CDKN1A/WAF1 promoter in a SP1-dependent manner. Found associated with the E-cadherin promoter and can down-regulate transcription from the promoter. Involved in regulation of translation initiation. Proposed to be involved in positive regulation of translation such as of cyclin E1/CCNE1 mRNA and specifically of mRNAs containing complex secondary structures in their 5'UTRs; these functions seem to require RNA helicase activity. Specifically promotes translation of a subset of viral and cellular mRNAs carrying a 5'proximal stem-loop structure in their 5'UTRs and cooperates with the eIF4F complex. Proposed to act prior to 43S ribosomal scanning and to locally destabilize these RNA structures to allow recognition of the mRNA cap or loading onto the 40S subunit. After association with 40S ribosomal subunits seems to be involved in the functional assembly of 80S ribosomes; the function seems to cover translation of mRNAs with structured and non-structured 5'UTRs and is independent of RNA helicase activity. Also proposed to inhibit cap-dependent translation by competetive interaction with EIF4E which can block the EIF4E:EIF4G complex formation. Proposed to be involved in stress response and stress granule assembly; the function is independent of RNA helicase activity and seems to involve association with EIF4E. May be involved in nuclear export of specific mRNAs but not in bulk mRNA export via interactions with XPO1 and NXF1. Also associates with polyadenylated mRNAs independently of NXF1. Associates with spliced mRNAs in an exon junction complex (EJC)-dependent manner and seems not to be directly involved in splicing. May be involved in nuclear mRNA export by association with DDX5 and regulating its nuclear location. Involved in innate immune signaling promoting the production of type I interferon (IFN-alpha and IFN-beta); proposed to act as viral RNA sensor, signaling intermediate and transcriptional coactivator. Involved in TBK1 and IKBKE-dependent IRF3 activation leading to IFN-beta induction. Also found associated with IFN-beta promoters; the function is independent of IRF3. Can bind to viral RNAs and via association with MAVS/IPS1 and DDX58/RIG-I is thought to induce signaling in early stages of infection. Involved in regulation of apoptosis. May be required for activation of the intrinsic but inhibit activation of the extrinsic apoptotic pathway. Acts as an antiapoptotic protein through association with GSK3A/B and BIRC2 in an apoptosis antagonizing signaling complex; activation of death receptors promotes caspase-dependent cleavage of BIRC2 and DDX3X and relieves the inhibition. May be involved in mitotic chromosome segregation. Appears to be a prime target for viral manipulations. Hepatitis B virus (HBV) polymerase and possibly vaccinia virus (VACV) protein K7 inhibit IFN-beta induction probably by dissociating DDX3X from TBK1 or IKBKE. Is involved in hepatitis C virus (HCV) replication; the function may involve the association with HCV core protein. HCV core protein inhibits the IPS1-dependent function in viral RNA sensing and may switch the function from a INF-beta inducing to a HCV replication mode. Involved in HIV-1 replication. Acts as a cofactor for XPO1-mediated nuclear export of incompletely spliced HIV-1 Rev RNAs.
Golgi apparatus protein 1 (GLG1, UniProt Q92896). Binds fibroblast growth factor and E-selectin (cell-adhesion lectin on endothelial cells mediating the binding of neutrophils).
General transcription factor II-I (GTF2I, UniProt P78347). Interacts with the basal transcription machinery by coordinating the formation of a multiprotein complex at the C-FOS promoter, and linking specific signal responsive activator complexes. Promotes the formation of stable high-order complexes of SRF and PHOX1 and interacts cooperatively with PHOX1 to promote serum-inducible transcription of a reporter gene deriven by the C-FOS serum response element (SRE). Acts as a coregulator for USF1 by binding independently two promoter elements, a pyrimidine-rich initiator (Inr) and an upstream E-box. Required for the formation of functional ARID3A DNA-binding complexes and for activation of immunoglobulin heavy-chain transcription upon B-lymphocyte activation.
NF-kappa-B essential modulator (IKBKG, UniProt Q9Y6K9). Regulatory subunit of the IKK core complex which phosphorylates inhibitors of NF-kappa-B thus leading to the dissociation of the inhibitor/NF-kappa-B complex and ultimately the degradation of the inhibitor. Its binding to scaffolding polyubiquitin seems to play a role in IKK activation by multiple signaling receptor pathways. However, the specific type of polyubiquitin recognized upon cell stimulation (either 'Lys-63'-linked or linear polyubiquitin) and its functional importance is reported conflictingly. Also considered to be a mediator for TAX activation of NF-kappa-B. Could be implicated in NF-kappa-B-mediated protection from cytokine toxicity. Essential for viral activation of IRF3. Involved in TLR3- and IFIH1-mediated antiviral innate response; this function requires 'Lys-27'-linked polyubiquitination.
Mitogen-activated protein kinase kinase kinase 8 (MAP3K8, UniProt P41279), EC 2.7.11.25. Required for TLR4 activation of the MEK/ERK pathway. Able to activate NF-kappa-B 1 by stimulating proteasome-mediated proteolysis of NF-kappa-B 1/p105. Plays a role in the cell cycle. The longer form has some transforming activity, although it is much weaker than the activated cot oncoprotein
Nuclear factor NF-kappa-B p105 subunit (NFKB1, UniProt P19838). NF-kappa-B is a pleiotropic transcription factor present in almost all cell types and is the endpoint of a series of signal transduction events that are initiated by a vast array of stimuli related to many biological processes such as inflammation, immunity, differentiation, cell growth, tumorigenesis and apoptosis. NF-kappa-B is a homo- or heterodimeric complex formed by the Rel-like domain-containing proteins RELA/p65, RELB, NFKB1/p105, NFKB1/p50, REL and NFKB2/p52 and the heterodimeric p65-p50 complex appears to be most abundant one. The dimers bind at kappa-B sites in the DNA of their target genes and the individual dimers have distinct preferences for different kappa-B sites that they can bind with distinguishable affinity and specificity. Different dimer combinations act as transcriptional activators or repressors, respectively. NF-kappa-B is controlled by various mechanisms of post-translational modification and subcellular compartmentalization as well as by interactions with other cofactors or corepressors. NF-kappa-B complexes are held in the cytoplasm in an inactive state complexed with members of the NF-kappa-B inhibitor (I-kappa-B) family. In a conventional activation pathway, I-kappa-B is phosphorylated by I-kappa-B kinases (IKKs) in response to different activators, subsequently degraded thus liberating the active NF-kappa-B complex which translocates to the nucleus. NF-kappa-B heterodimeric p65-p50 and RelB-p50 complexes are transcriptional activators. The NF-kappa-B p50-p50 homodimer is a transcriptional repressor, but can act as a transcriptional activator when associated with BCL3. NFKB1 appears to have dual functions such as cytoplasmic retention of attached NF-kappa-B proteins by p105 and generation of p50 by a cotranslational processing. The proteasome-mediated process ensures the production of both p50 and p105 and preserves their independent function, although processing of NFKB1/p105 also appears to occur post-translationally. p50 binds to the kappa-B consensus sequence 5'-GGRNNYYCC-3', located in the enhancer region of genes involved in immune response and acute phase reactions. In a complex with MAP3K8, NFKB1/p105 represses MAP3K8-induced MAPK signaling; active MAP3K8 is released by proteasome-dependent degradation of NFKB1/p105.
Nuclear factor NF-kappa-B p100 subunit (NFKB2, UniProt Q00653)
NF-kappa-B inhibitor alpha (NFKBIA, UniProt P25963)
NF-kappa-B inhibitor beta (NFKBIB, UniProt Q15653). Inhibits NF-kappa-B by complexing with and trapping it in the cytoplasm. However, the unphosphorylated form resynthesized after cell stimulation is able to bind NF-kappa-B allowing its transport to the nucleus and protecting it to further NFKBIA-dependent inactivation. Association with inhibitor kappa B-interacting NKIRAS1 and NKIRAS2 prevent its phosphorylation rendering it more resistant to degradation, explaining its slower degradation.
Proto-oncogene c-Rel (REL, UniProt Q04864). Proto-oncogene that may play a role in differentiation and lymphopoiesis. NF-kappa-B is a pleiotropic transcription factor which is present in almost all cell types and is involved in many biological processed such as inflammation, immunity, differentiation, cell growth, tumorigenesis and apoptosis. NF-kappa-B is a homo- or heterodimeric complex formed by the Rel-like domain-containing proteins RELA/p65, RELB, NFKB1/p105, NFKB1/p50, REL and NFKB2/p52. The dimers bind at kappa-B sites in the DNA of their target genes and the individual dimers have distinct preferences for different kappa-B sites that they can bind with distinguishable affinity and specificity. Different dimer combinations act as transcriptional activators or repressors, respectively. NF-kappa-B is controlled by various mechanisms of post-translational modification and subcellular compartmentalization as well as by interactions with other cofactors or corepressors. NF-kappa-B complexes are held in the cytoplasm in an inactive state complexed with members of the NF-kappa-B inhibitor (I-kappa-B) family. In a conventional activation pathway, I-kappa-B is phosphorylated by I-kappa-B kinases (IKKs) in response to different activators, subsequently degraded thus liberating the active NF-kappa-B complex which translocates to the nucleus. The NF-kappa-B heterodimer RELA/p65-c-Rel is a transcriptional activator.
Transcription factor p65 (RELA, UniProt Q04206). NF-kappa-B is a pleiotropic transcription factor present in almost all cell types and is the endpoint of a series of signal transduction events that are initiated by a vast array of stimuli related to many biological processes such as inflammation, immunity, differentiation, cell growth, tumorigenesis and apoptosis. NF-kappa-B is a homo- or heterodimeric complex formed by the Rel-like domain-containing proteins RELA/p65, RELB, NFKB1/p105, NFKB1/p50, REL and NFKB2/p52 and the heterodimeric p65-p50 complex appears to be most abundant one. The dimers bind at kappa-B sites in the DNA of their target genes and the individual dimers have distinct preferences for different kappa-B sites that they can bind with distinguishable affinity and specificity. Different dimer combinations act as transcriptional activators or repressors, respectively. NF-kappa-B is controlled by various mechanisms of post-translational modification and subcellular compartmentalization as well as by interactions with other cofactors or corepressors. NF-kappa-B complexes are held in the cytoplasm in an inactive state complexed with members of the NF-kappa-B inhibitor (I-kappa-B) family. In a conventional activation pathway, I-kappa-B is phosphorylated by I-kappa-B kinases (IKKs) in response to different activators, subsequently degraded thus liberating the active NF-kappa-B complex which translocates to the nucleus. NF-kappa-B heterodimeric p65-p50 and p65-c-Rel complexes are transcriptional activators. The NF-kappa-B p65-p65 complex appears to be involved in invasin-mediated activation of IL-8 expression. The inhibitory effect of I-kappa-B upon NF-kappa-B the cytoplasm is exerted primarily through the interaction with p65. p65 shows a weak DNA-binding site which could contribute directly to DNA binding in the NF-kappa-B complex. Associates with chromatin at the NF-kappa-B promoter region via association with DDX1. Essential for cytokine gene expression in T-cells (PubMed:15790681).
Transcription factor RelB (RELB, UniProt Q01201). NF-kappa-B is a pleiotropic transcription factor which is present in almost all cell types and is involved in many biological processed such as inflammation, immunity, differentiation, cell growth, tumorigenesis and apoptosis. NF-kappa-B is a homo- or heterodimeric complex formed by the Rel-like domain-containing proteins RELA/p65, RELB, NFKB1/p105, NFKB1/p50, REL and NFKB2/p52. The dimers bind at kappa-B sites in the DNA of their target genes and the individual dimers have distinct preferences for different kappa-B sites that they can bind with distinguishable affinity and specificity. Different dimer combinations act as transcriptional activators or repressors, respectively. NF-kappa-B is controlled by various mechanisms of post-translational modification and subcellular compartmentalization as well as by interactions with other cofactors or corepressors. NF-kappa-B complexes are held in the cytoplasm in an inactive state complexed with members of the NF-kappa-B inhibitor (I-kappa-B) family. In a conventional activation pathway, I-kappa-B is phosphorylated by I-kappa-B kinases (IKKs) in response to different activators, subsequently degraded thus liberating the active NF-kappa-B complex which translocates to the nucleus. NF-kappa-B heterodimeric RelB-p50 and RelB-p52 complexes are transcriptional activators. RELB neither associates with DNA nor with RELA/p65 or REL. Stimulates promoter activity in the presence of NFKB2/p49. As a member of the NUPR1/RELB/IER3 survival pathway, may provide pancreatic ductal adenocarcinoma with remarkable resistance to cell stress, such as starvation or gemcitabine treatment. Regulates the circadian clock by repressing the transcriptional activator activity of the CLOCK-ARNTL/BMAL1 heterodimer in a CRY1/CRY2 independent manner. Increased repression of the heterodimer is seen in the presence of NFKB2/p52.
60S ribosomal protein L30 (RPL30, UniProt P62888)
60S ribosomal protein L6 (RPL6, UniProt Q02878). Specifically binds to domain C of the Tax-responsive enhancer element in the long terminal repeat of HTLV-I.
40S ribosomal protein S13 (RPS13, UniProt P62277)
TNFAIP3-interacting protein 2 (TNIP2, UniProt Q8NFZ5). Inhibits NF-kappa-B activation by blocking the interaction of RIPK1 with its downstream effector NEMO/IKBKG. Forms a ternary complex with NFKB1 and MAP3K8 but appears to function upstream of MAP3K8 in the TLR4 signaling pathway that regulates MAP3K8 activation. Involved in activation of the MEK/ERK signaling pathway during innate immune response; this function seems to be stimulus- and cell type specific. Required for stability of MAP3K8. Involved in regulation of apoptosis in endothelial cells; promotes TEK agonist-stimulated endothelial survival. May act as transcriptional coactivator when translocated to the nucleus. Enhances CHUK-mediated NF-kappa-B activation involving NF-kappa-B p50-p65 and p50-c-Rel complexes.